ELOC
Organism: Homo sapiens
Identifier: Q15369
Protein name: Elongin-C

Regulation collected from pathway and interaction resources:
1. PSMD4 (26S proteasome non-ATPase regulatory subunit 4) activates ELOC [SPIKE, Wang; PMID 16990800]
2. Signalling regulators without a cited paper, each activates ELOC: ADRM1, HSPB1, IDE, PAAF1, POMP, PSMA1, PSMA2, PSMA3, PSMA4, PSMA5, PSMA6, PSMA7, PSMA8, PSMB1, PSMB10, PSMB11, PSMB2, PSMB3, PSMB4, PSMB5, PSMB6, PSMB7, PSMB8, PSMB9, PSMC1, PSMC2, PSMC3, PSMC4, PSMC5, PSMC6, PSMD1, PSMD10, PSMD11, PSMD12, PSMD13, PSMD14, PSMD2, PSMD3, PSMD5, PSMD6, PSMD7, PSMD8, PSMD9, PSME1, PSME2, PSME3, PSME4, PSMF1, RAD23B, SEM1, SLC10A2, TRIP12, UBE3A, UBE3C, UBQLN1, UBR1, UBXN1, UCHL5 [Wang]
3. FOXP3 (Forkhead box protein P3) regulates transcription of ELOC [HTRIdb; PMID 20554955]
4. Binding partners, no direction known: ASB3 [BioGRID, HINT, InnateDB; PMID 15899873, 33961781]; ASB8 [HINT, Lit-BM-17, SPIKE; PMID 12559969, 19159283, 33961781, 21988832, 24337577, 16189514]; ASB9 [HINT, IntAct, Lit-BM-17; PMID 19159283, 23806657, 23837592, 32513959, 33961781, 20211142, 17148442, 20302626, 24337577, 26186194]; CFTR [HINT, SPIKE; PMID 17110338, 26618866, 29924966, 17145710]; COMMD1 [HINT, SPIKE; PMID 17183367, 23563313]; CUL2 [HINT, HPRD, IntAct, Lit-BM-17, MPPI, SPIKE; PMID 10449727, 11384984, 15601820, 17183367, 19327355, 19339690, 23563313, 25661653, 26735018, 28591624, 29991678, 31444342, 34700328, 37844242, 38326650, 38360992, 38382526, 38670995, 9122164, 9447969, 15966899, 21145461, 24076655]; CUL3 [InnateDB, Lit-BM-17; PMID 21145461, 21988832]; CUL5 [HINT, InnateDB, Lit-BM-17, Wang; PMID 11384984, 20463065, 23098073, 23806657, 24390320, 24390335, 24402281, 24438103, 32513959, 33961781, 35551201, 37640699, 21145461, 14564014, 15574593, 16530799, 17351129, 21199876, 22479405, 24076655]; ELOA [HINT, Lit-BM-17; PMID 10449727, 10692460, 37932450, 7660129, 18187417, 25878247, 7660122]; ELOB [BioGRID, HINT, HPRD, HuRI, IntAct, Lit-BM-17, MPPI, SPIKE, Wang; PMID 10224134, 23988114, 10205047, 10449727, 10587522, 11739384, 12004076, 12050673, 12149480, 16675548, 17922844, 17997974, 18562529, 19159283, 21822215, 22369643, 23065727, 23102223, 23806657, 23837592, 24225024, 24402281, 24436777, 25166285, 25661653, 26121586, 27811928, 28288108, 28591624, 28853884, 29401731, 29650462, 29674694, 29949369, 30040896, 30135421, 31178587, 31182716, 31444342, 31746102, 31830442, 32513959, 32697072, 33596073, 34586829, 34700328, 34857742, 35551201, 36202813, 36216795, 36329119, 36638173, 36749883, 36754086, 36805027, 37354907, 37443112, 37640699, 37708384, 37816714, 37844242, 37914719, 37919549, 37932450, 37942685, 38177675, 38180485, 38326650, 38360992, 38382526, 38418882, 38548768, 38670995, 38789685, 7660129, 16189514, 20211142, 21516116, 25416956, 32296183, 23333304, 9447969]; FEM1B [HINT, InnateDB; PMID 15601820, 38360992, 38670995]; LRR1 [HINT, InnateDB; PMID 15601820, 34700328]; LRRC41 [HPRD, InnateDB, SPIKE; PMID 11384984, 15601820, 16189514]; MED8 [HPRD, Lit-BM-17, SPIKE; PMID 12149480, 17145710]; METTL21C [HuRI, IntAct; PMID 25416956, 31515488, 32296183]; NEDD8 [HINT, InnateDB; PMID 38670995, 21145461]; PRAME [HINT, IntAct; PMID 21822215, 23460923]; RAB40B [HINT, Lit-BM-17; PMID 19159283, 33961781, 18187417, 26186194]; RAB40C [HINT, InnateDB; PMID 15601820, 33961781]; RBX1 [HINT, SPIKE, Wang; PMID 12149480, 35551201, 17145710]; SOCS1 [HINT, HPRD, IntAct, Lit-BM-17, SPIKE; PMID 16643902, 17183367, 29991678, 10051596, 21119685, 22787435]; SOCS2 [HINT, Lit-BM-17, SPIKE; PMID 16643902, 16675548, 19159283, 26121586, 31182716, 34857742, 37816714, 21980433, 23333304]; SOCS3 [HINT, HPRD, InnateDB; PMID 12783885, 15601820, 33961781, 10051596]; SOCS4 [HINT, InnateDB, Lit-BM-17, SPIKE; PMID 16643902, 17997974, 23990909]; SOCS5 [InnateDB, SPIKE; PMID 15590694, 16643902]; SPSB1 [HINT, InnateDB, Lit-BM-17; PMID 15601820, 19159283, 21199876]; SPSB2 [HINT, InnateDB, IntAct, Lit-BM-17; PMID 15601820, 19159283, 33961781, 21199876]; SPSB4 [HINT, IntAct, Lit-BM-17; PMID 15601820, 19159283, 33961781, 21199876]; USP33 [HPRD, SPIKE; PMID 11739384, 16189514]; VHL [HINT, HPRD, InnateDB, IntAct, Lit-BM-17, MPPI, SPIKE; PMID 10205047, 10421634, 10449727, 10587522, 10635329, 11739384, 12004076, 12050673, 15601820, 17244529, 17353931, 17558023, 17986458, 18323857, 20871634, 22369643, 23065727, 23102223, 24436777, 25166285, 25661653, 27811928, 28288108, 28591624, 28853884, 29401731, 29650462, 29949369, 30040896, 30135421, 31178587, 31444342, 31746102, 32697072, 33596073, 33961781, 34586829, 35205757, 35271311, 36202813, 36216795, 36329119, 36749883, 37354907, 37443112, 37708384, 37914719, 37919549, 37942685, 38180485, 38382526, 38548768, 7660130, 8674032, 9122164, 9447969, 9751722, 18305400, 7660122, 10823831, 12604794, 14636579, 15060148, 15611064, 15935760, 16503656, 17922844, 18187417, 19030229, 20300531, 21685897, 21942715, 22234250, 24469044, 25500545, 26735018, 26751167, 27517496, 17145710]
5. Binding partners, no direction known: WSB1 [HINT, InnateDB, Lit-BM-17; PMID 15601820, 19159283, 18187417]; ZYG11B [HPRD, SPIKE; PMID 17304241]

Intercellular roles and location: intracellular
NetPath pathways: Notch